A KEGG ortholog group

This ortholog is energy-converting hydrogenase A subunit I.
KEGG ortholog K14100
Symbol: ehaI
